Relations of Homo sapiens STX1A in PhosphoSitePlus, through Pathway Commons

STX1A has its phosphorylation controlled by CSNK2A1 [PMID 15822905, 18510355, 19748891, 20071362, 21712546, 22424773 and 7 more].